Organism: Homo sapiens
EC: 3.2.1.46

Function:
Hydrolyzes the galactose ester bonds of galactosylceramide, galactosylsphingosine, lactosylceramide, and monogalactosyldiglyceride. Enzyme with very low activity responsible for the lysosomal catabolism of galactosylceramide, a major lipid in myelin, kidney and epithelial cells of small intestine and colon.

Reactions catalysed:
Galactosylceramide (d18:1/18:0)  => Ceramide (d18:1/18:0)

Enzyme or complex: Galactocerebrosidase (GALC, UniProt P54803)